Organism: Saccharomyces cerevisiae S288C
Source: Saccharomyces Genome Database

Targets (13):
- PHO89 (YBR296C), Pho89p: microarray RNA expression level
- RPL41B (YDL133C-A), 60S ribosomal protein eL41 RPL41B: microarray RNA expression level
- SIT1 (YEL065W), siderophore transporter: microarray RNA expression level
- AAP1 (YHR047C), arginine/alanine aminopeptidase: microarray RNA expression level
- BUD19 (YJL188C), Dubious open reading frame; unlikely to encode a functional protein, based on available experimental and comparative sequence data; not conserved in closely related Saccharomyces species; 88% of ORF overlaps the verified gene RPL39; diploid mutant displays a weak budding pattern phenotype in a systematic assay: microarray RNA expression level
- YKL177W: microarray RNA expression level
- STE3 (YKL178C), Ste3p: microarray RNA expression level
- FRE1 (YLR214W), ferric/cupric-chelate reductase: microarray RNA expression level
- BSC3 (YLR465C), Dubious open reading frame; unlikely to encode a functional protein, based on available experimental and comparative sequence data; not conserved in closely related Saccharomyces species; 100% of YLR465C overlaps the uncharacterized ORF YLR464W and 86% of YLR465C overlaps the verified gene YRF1-4: microarray RNA expression level
- ARG1 (YOL058W), argininosuccinate synthase: microarray RNA expression level
- HPF1 (YOL155C), mannoprotein: microarray RNA expression level
- FRE3 (YOR381W), ferric-chelate reductase: microarray RNA expression level
- DIP5 (YPL265W), dicarboxylic amino acid permease: microarray RNA expression level

Regulator: CUP9
Regulator gene: YPL177C, Cup9p
